MNXR101946: N N bisformyl dityrosine exchange

Reaction: N N bisformyl dityrosine (MNXM147516) [side 1] = N N bisformyl dityrosine (MNXM147516) [side 2]
Mass and charge balanced. Transport between compartments.
Compounds:
- N N bisformyl dityrosine (MNXM147516; biggM:Nbfortyr)

The same reaction in each source database:
- BiGG EX_Nbfortyr_e (N N bisformyl dityrosine exchange): N N bisformyl dityrosine C20H22N2O8 [model boundary] = N N bisformyl dityrosine C20H22N2O8 [extracellular]
- BiGG NFORTYRt (N N bisformyl dityrosine transport extracellular): N N bisformyl dityrosine C20H22N2O8 [extracellular] = N N bisformyl dityrosine C20H22N2O8 [cytosol]
